Amantadine Anti-viral Action Pathway (PW127624)

Organism: Homo sapiens
Category: Drug Action

Summary:
Amantadine is an antiviral used in the symptomatic treatment of various strains of influenza A virus. It can also be used to treat parkinsonism and drug-induced extrapyramidal reactions. The mechanism of action in the Parkinson's treatment is not known. As an antiviral, Amantadine interacts with the M2 (matrix protein 2) viral protein. This viral protein is an ion channel needed for the viral particule to become uncoated once it is in the host cells. This drug is available as an oral capsule and as a syrup,

Compounds and other labels in the diagram:
Amantadine; Calcium; Inhibition; Manganese; Protein

References:
PMID 29126136, PMID 7688826, PMID 18669647, PMID 19469531, PMID 12972146, PMID 11087364, PMID 33726557